superpathway of GDP-mannose-derived O-antigen building blocks biosynthesis

25 reactions in ModelSEED biochemistry, ordered through shared intermediates.

1. D-mannose 6-phosphate 1,6-phosphomutase (rxn01329): D-mannose-6-phosphate <=> D-Mannose1-phosphate. EC 5.4.2.8; dG'0 1.3 +/- 0.9 kcal/mol (openTECR)
2. GTP:alpha-D-mannose-1-phosphate guanylyltransferase (rxn00641): GTP + H+ + D-Mannose1-phosphate <=> PPi + GDP-mannose. EC 2.7.7.13; dG'0 -0.6 +/- 0.0 kcal/mol (openTECR)
3. GDP-mannose 4,6-hydro-lyase (GDP-4-dehydro-6-deoxy-D-mannose-forming) (rxn00642): GDP-mannose => H2O + GDP-4-dehydro-D-rhamnose. EC 4.2.1.47
4. R07059 (rxn04865): GDP-4-dehydro-D-rhamnose <=> GDP-4-keto-6-L-deoxygalactose. EC 1.1.1.271, 5.-.-.-; dG'0 0.0 +/- 0.0 kcal/mol (eQuilibrator)
5. FCLREDUCT-RXN.c (rxn19696): NADPH + H+ + GDP-4-keto-6-L-deoxygalactose <=> NADP + GUANOSINE_DIPHOSPHATE_FUCOSE. EC 1.-.-.-
6. beta-D-Glucose 6-phosphate ketol-isomerase (rxn02380): beta-D-Glucose 6-phosphate <=> D-fructose-6-phosphate. EC 5.3.1.9; dG'0 0.7 +/- 0.3 kcal/mol (openTECR)
7. GDP-6-deoxy-D-talose:NAD+ 4-oxidoreductase (rxn02437): NAD + GDP-6-deoxy-D-talose <=> NADH + H+ + GDP-4-dehydro-D-rhamnose. EC 1.1.1.135
8. RXN-8954.c (rxn25264): 2 H+ + GDP-4-dehydro-D-rhamnose <=> H2O + GDP-4-dehydro-3,6-dideoxymannose
9. RXN-8955.c (rxn25265): H+ + GDP-4-dehydro-3,6-dideoxymannose + NADH-P-OR-NOP <=> GDP-L-colitose + NAD-P-OR-NOP. EC 1.1.1.356
10. RXN-8955.c.metaexp.NADP_NADPH (rxn37384): NADPH + H+ + GDP-4-dehydro-3,6-dideoxymannose <=> NADP + GDP-L-colitose. dG'0 -2.2 +/- 0.4 kcal/mol (eQuilibrator)
11. RXN-8955.c.metaexp.NAD_NADH (rxn37385): NADH + H+ + GDP-4-dehydro-3,6-dideoxymannose <=> NAD + GDP-L-colitose. EC 1.1.1.356; dG'0 -2.2 +/- 0.4 kcal/mol (eQuilibrator)
12. GDP-6-deoxy-D-mannose:NAD+ 4-oxidoreductase (rxn02438): NAD + GDP-D-rhamnose <=> NADH + H+ + GDP-4-dehydro-D-rhamnose. EC 1.1.1.187, 1.1.1.281
13. unnamed reaction (rxn41620): L-Glutamate + GDP-4-dehydro-D-rhamnose => H2O + 2-Oxoglutarate + H+ + 2-GDP-[(2S,3S,6R)-5-amino-6-methyl-3,6-dihydro-2H-pyran-3-ol]
14. RXN-8953.c (rxn25263): 2-Oxoglutarate + 2 H+ + 4-amino-4,6-dideoxy-D-mannose => H2O + L-Glutamate + GDP-4-dehydro-D-rhamnose
15. GDP-6-deoxy-D-talose:NADP+ 4-oxidoreductase (rxn02439): NADP + GDP-6-deoxy-D-talose <=> NADPH + H+ + GDP-4-dehydro-D-rhamnose. EC 1.1.1.135
16. GDP-6-deoxy-D-mannose:NADP+ 4-oxidoreductase (rxn02440): NADP + GDP-D-rhamnose <=> NADPH + H+ + GDP-4-dehydro-D-rhamnose. EC 1.1.1.187, 1.1.1.281
17. GDP-4-amino-4,6-dideoxy-alpha-D-mannose:2-oxoglutarate aminotransferase (rxn40254): 2-Oxoglutarate + 4-amino-4,6-dideoxy-D-mannose <=> L-Glutamate + GDP-4-dehydro-D-rhamnose. EC 2.6.1.102
18. D-mannose-6-phosphate aldose-ketose-isomerase (rxn15270): D-mannose-6-phosphate <=> beta-D-Fructose 6-phosphate. EC 5.3.1.8; dG'0 0.7 +/- 0.3 kcal/mol (openTECR)
19. glucose-6-phosphate isomerase (rxn20522): beta-D-Glucose 6-phosphate <=> beta-D-Fructose 6-phosphate. EC 5.3.1.9; dG'0 0.7 +/- 0.3 kcal/mol (openTECR)
20. Glucose 6 Phosphate Isomerase (rxn33838): D-glucose-6-phosphate <=> beta-D-Fructose 6-phosphate. EC 5.3.1.9; dG'0 0.7 +/- 0.3 kcal/mol (openTECR)
21. GDP-4-keto-D-rhamnose reductase (rxn16882): GDP-D-rhamnose + NAD-P-OR-NOP <=> H+ + GDP-4-dehydro-D-rhamnose + NADH-P-OR-NOP. EC 1.1.1.187, 1.1.1.281
22. GDP-6-deoxy-D-talose 4-dehydrogenase (rxn19768): GDP-6-deoxy-D-talose + NAD-P-OR-NOP <=> H+ + GDP-4-dehydro-D-rhamnose + NADH-P-OR-NOP. EC 1.1.1.135, 1.1.1.187
23. unnamed reaction (rxn42866): NADP + GDP-beta-L-fucose <=> NADPH + H+ + GDP-4-keto-6-L-deoxygalactose
24. unnamed reaction (rxn42791): NH3 + GDP-4-dehydro-3,6-dideoxymannose => H2O + H+ + 2-GDP-[(2S,3S,6R)-5-imino-6-methyloxan-3-ol]
25. unnamed reaction (rxn46571): 2-GDP-[(2S,3S,6R)-5-amino-6-methyl-3,6-dihydro-2H-pyran-3-ol] <=> 2-GDP-[(2S,3S,6R)-5-imino-6-methyloxan-3-ol]. dG'0 0.0 +/- 0.0 kcal/mol (eQuilibrator)

Classes: GDP-sugar Biosynthesis; Sugar Nucleotide Biosynthesis; Sugar Biosynthesis; Carbohydrate Biosynthesis

Contains: D-mannose degradation; D-sorbitol biosynthesis I; GDP-6-deoxy-D-talose biosynthesis; GDP-D-perosamine biosynthesis; GDP-D-rhamnose biosynthesis; GDP-L-colitose biosynthesis; GDP-L-fucose biosynthesis I (from GDP-D-mannose); GDP-mannose biosynthesis; mannitol biosynthesis